KCTD20 (Homo sapiens): relations recorded in Comparative Toxicogenomics Database

KCTD20 is affected by 1,1,1-Trichloro-2-(o-chlorophenyl)-2-(p-chlorophenyl)ethane [PMID 19371625]; Arsenic [PMID 25304211]; Resveratrol [PMID 19371625]; acrolein [PMID 32699268]; aflatoxin B1 [PMID 27153756]; alpha-pinene [PMID 32699268]; aristolochic acid A [PMID 33212167]; benzo[a]pyrene diol epoxide I [PMID 19150397, 20018196]; bisphenol A [PMID 19371625, 29275510, 30816183]; copper(II) sulfate [PMID 19549813]; formaldehyde [PMID 20655997]; genistein [PMID 19371625]; lead diacetate [PMID 22839698]; methyl methanesulfonate [PMID 23649840]; ozone [PMID 32699268]; paracetamol [PMID 21420995]; sunitinib [PMID 31533062]; tunicamycin [PMID 29453283]; valproic acid [PMID 23179753]; volatile organic compound [PMID 32699268]; zearalenone [PMID 19371625]; zinc protoporphyrin [PMID 22839698].